Organism: Homo sapiens

Complexes listed under this subunit:
- [this subunit] x2 [PDB; PDB:1ozo]
- [this subunit] x2, AGER x2 [PDB; PDB:2mjw]

Subunit: S100P